Pathway figure: Diversification of PAR signaling through receptor crosstalk
Paper: Diversification of PAR signaling through receptor crosstalk. Irene Lee-Rivera, et al. Cell Mol Biol Lett. 2022;27:77. PMC9463773, F2
Automatic matches of the figure's words to Homo sapiens gene names (unchecked): CA12, SRC, MT-CO1, EGF, MT-CO2, RHO, TLR4, LAP, TGFBR1, SMAD2, SMAD3, IRF3

Caption: PAR-Triggered transactivation of distinct receptor types. A Receptor Tyrosine Kinases (RTKs). PAR-dependent stimulation of RTKs can be triggered, by shedding of RTK ligands, the membrane-bound metalloproteinases (MMP), or by generating downstream signals which activate RTKs on their cytoplasmic domains. B Receptor-serine/threonine- kinases (RSTK). TGF-β requirement for PAR1-Alk5 activation, depends on the availability of ligands: 1. PAR1 binding to integrins activates the latency-associated peptide (LAP) on TGF-β1 and -β3 (Black arrows). 2. PAR1 activation of RhoA/Rho kinase (ROCK) pathway promotes the phosphorylation of SMAD2/3 (red arrow). 3. Reactive oxygen species (ROS) induce ROCK signaling (green arrow). 4. Intermediate serine/threonine kinases phosphorylate/activate SMAD2/3 linker region (purple arrow), driving to proteoglycan synthesis and glycosaminoglycan (GAG) gene expression. The activation of these signaling pathways may drive cytoskeleton remodeling, or an increased binding to lipids, leading to fibrosis. C Prostanoid receptors. PAR activation stimulates PLA2 activity by two mechanisms: The first involves the elevation of intracellular Ca2+, whereas the other is independent of such elevation; since the intermediate that activates this pathway is not known, we have illustrated it with a question mark. Both pathways depend on the activation of MAP kinases. COX-2 induction is mediated by the delayed activation of ERK1/2, p38 MAPK, Src and EGF receptors. PGE2 release is involved in both early, and late phase inflammation. D Toll-like receptors (TLRs). PAR2 and TLR4 interaction is mediated by the adaptor protein myeloid differentiation factor 88 (MyD88), or by the release of elastase induced by TLR4. Signaling converges in the induction of NF-κB, and the release of pro-inflammatory cytokines; or in the repression of NF-κB and the up-regulation of IRF-3 and STAT1. This process up-regulates anti-inflammatory cytokines such as RANTES and IFN-β. PAR1 promotes NF-κB activation, whereas PAR2 can promote its activity via ERK1/2 phosphorylation, or down-regulate it via p38
